3-oxopalmitoyl-CoA(4-) (Homo sapiens): relations recorded in Recon X
The pairs below are inferred automatically from reactions and complexes. Any citations are for those, not for the pair itself.

3-oxopalmitoyl-CoA(4-) is produced from (S)-3-hydroxypalmitoyl-CoA [PMID 1550553, 1651711, 7150615, 8188243, 8687463, 9553139 and 2 more].
3-oxopalmitoyl-CoA(4-) is used to produce acetyl-CoA(4-) [PMID 1121274, 1679347, 3194209, 6378901, 8241273, 10706581]; myristoyl-CoA(4-) [PMID 1121274, 1679347, 3194209, 6378901, 8241273, 10706581].
3-oxopalmitoyl-CoA(4-) reacts with coenzyme A(4-) [PMID 1121274, 1679347, 3194209, 6378901, 8241273, 10706581].